Reaction: N-(5-Phospho-D-ribosyl)anthranilate <-> 1-(2-Carboxyphenylamino)-1-deoxy-D-ribulose 5-phosphate (SABIO-RK)

Escherichia coli: phosphoribosylanthranilate isomerase (EC 5.3.1.24), trpC (P00909). Source: Modification of a catalytically important residue of indoleglycerol-phosphate synthase from Escherichia coli (PMID 2494074).
  - N-(5-Phospho-D-ribosyl)anthranilate => 1-(2-Carboxyphenylamino)-1-deoxy-D-ribulose 5-phosphate; recombinant; 25 °C; Km(N-(5-Phospho-D-ribosyl)anthranilate) 7.1e-06 M, kcat/Km(N-(5-Phospho-D-ribosyl)anthranilate) 5.5e+06 M^-1 s^-1, kcat 38.9 s^-1
  - N-(5-Phospho-D-ribosyl)anthranilate => 1-(2-Carboxyphenylamino)-1-deoxy-D-ribulose 5-phosphate
Escherichia coli: phosphoribosylanthranilate isomerase (EC 5.3.1.24), trpC (P00909). Source: Indoleglycerol phosphate synthase-phosphoribosyl anthranilate isomerase: comparison of the bifunctional enzyme from Escherichia coli with engineered monofunctional domains (PMID 7727400).
  - N-(5-Phospho-D-ribosyl)anthranilate => 1-(2-Carboxyphenylamino)-1-deoxy-D-ribulose 5-phosphate; rate law Michaelis-Menten; recombinant; 25 °C; kcat/Km(N-(5-Phospho-D-ribosyl)anthranilate) 8.2e+06 M^-1 s^-1, Km(N-(5-Phospho-D-ribosyl)anthranilate) 4.9e-06 M, kcat 40 s^-1
  - N-(5-Phospho-D-ribosyl)anthranilate => 1-(2-Carboxyphenylamino)-1-deoxy-D-ribulose 5-phosphate
Saccharomyces cerevisiae: phosphoribosylanthranilate isomerase (EC 5.3.1.24), trpC (P00909). Source: Purification and characterization of yeast anthranilate phosphoribosyltransferase (PMID 2651124).
  - N-(5-Phospho-D-ribosyl)anthranilate => 1-(2-Carboxyphenylamino)-1-deoxy-D-ribulose 5-phosphate; rate law Michaelis-Menten; 25 °C; concentration(N-(5-Phospho-D-ribosyl)anthranilate) 2e-06 to 5e-05 M, Vmax 4.367e-08 M s^-1, kcat 40 s^-1, Km(N-(5-Phospho-D-ribosyl)anthranilate) 4.91e-06 M
  - N-(5-Phospho-D-ribosyl)anthranilate => 1-(2-Carboxyphenylamino)-1-deoxy-D-ribulose 5-phosphate; rate law Michaelis-Menten; 25 °C; Km(N-(5-Phospho-D-ribosyl)anthranilate) 1.2e-05 M, concentration(N-(5-Phospho-D-ribosyl)anthranilate) 6e-06 to 0.00012 M
  - N-(5-Phospho-D-ribosyl)anthranilate => 1-(2-Carboxyphenylamino)-1-deoxy-D-ribulose 5-phosphate; rate law Michaelis-Menten; 25 °C; concentration(N-(5-Phospho-D-ribosyl)anthranilate) 3e-06 to 7e-05 M, Km(N-(5-Phospho-D-ribosyl)anthranilate) 7e-06 M
Streptomyces coelicolor: phosphoribosylanthranilate isomerase (EC 5.3.1.24), priA (P16250). Source: Two-fold repeated (betaalpha)4 half-barrels may provide a molecular tool for dual substrate specificity (PMID 15654319).
  - N-(5-Phospho-D-ribosyl)anthranilate => 1-(2-Carboxyphenylamino)-1-deoxy-D-ribulose 5-phosphate; rate law Michaelis-Menten; recombinant; pH 7.5, 25 °C; Km(N-(5-Phospho-D-ribosyl)anthranilate) 4e-06 M, kcat/Km(N-(5-Phospho-D-ribosyl)anthranilate) 3e+06 M^-1 s^-1, kcat 12 s^-1
Thermotoga maritima: phosphoribosylanthranilate isomerase (EC 5.3.1.24), trpF (Q56320). Source: Two (betaalpha)(8)-barrel enzymes of histidine and tryptophan biosynthesis have similar reaction mechanisms and common strategies for protecting their labile substrates (PMID 12356303).
  - N-(5-Phospho-D-ribosyl)anthranilate => 1-(2-Carboxyphenylamino)-1-deoxy-D-ribulose 5-phosphate
  values for mutant D126N, pH 7.5, 25.0 °C: Km(N-(5-Phospho-D-ribosyl)anthranilate) 2.1e-06 M, kcat(N-(5-Phospho-D-ribosyl)anthranilate) 0 s^-1, kcat/Km(N-(5-Phospho-D-ribosyl)anthranilate) 0 M^-1 s^-1